# NADH-quinone oxidoreductase subunit M (nuoM, PA2648); also called NADH dehydrogenase I subunit M, NDH-1 subunit M, NUO13

Organism: Pseudomonas aeruginosa PAO1
Location: Cell inner membrane; Multi-pass membrane protein
General function: Involved in NADH dehydrogenase (ubiquinone) activity
Specific function: NDH-1 shuttles electrons from NADH, via FMN and iron- sulfur (Fe-S) centers, to quinones in the respiratory chain. The immediate electron acceptor for the enzyme in this species is believed to be ubiquinone. Couples the redox reaction to proton translocation (for every two electrons transferred, four hydrogen ions are translocated across the cytoplasmic membrane), and thus conserves the redox energy in a proton gradient

## Reactions
Ubiquinol-8 + Acceptor <=> Ubiquinone-1 + Reduced acceptor
"a menaquinone" + 4 Hydrogen ion + NADH => "a menaquinol" + NAD
4 Hydrogen ion + NADH + "a menaquinone" => NAD + "a menaquinol"
NADH + Hydrogen ion + ETR-Quinones => NAD+ + ETR-Quinols

## Metabolites
2-Demethylmenaquinol 8; 2-Demethylmenaquinone 8; Hydrogen ion; Hydroquinone; Menaquinol 8; NAD; NADH; Quinone; Ubiquinol-1; Ubiquinol-8; Ubiquinone-1; Ubiquinone-8

## Gene Ontology
Function: catalytic activity; NADH dehydrogenase (quinone) activity; NADH dehydrogenase (ubiquinone) activity; NADH dehydrogenase activity; oxidoreductase activity; oxidoreductase activity, acting on NADH or NADPH
Process: ATP synthesis coupled electron transport; cellular metabolic process; electron transport chain; generation of precursor metabolites and energy; metabolic process; oxidation reduction; respiratory electron transport chain